Regulon: PadR regulon
Species: Bacillus subtilis subsp. subtilis str. 168
Database: RegPrecise 3
Biological process: Phenolic acid stress response
Effector: p-Coumaric acid; Ferulic acid
Regulator family: PadR
Regulator locus tag: BSU08340
Regulog: PadR - Bacillales
Regulator type: Transcription factor
Regulation mode: repressor
Size: 3 genes in 1 operons
Method: comparative genomics reconstruction; positions are relative to the first gene's start codon

Regulated operons:
- yveF-yveG-padC. Site: GAACATGTAAATAGTTACATGATT at -48 (score 6.8). Genes: yveF (BSU34420): Hypothetical protein; yveG (BSU34410): Hypothetical protein; padC (BSU34400): Phenolic acid decarboxylase (EC 4.1.1.-).
